Organism: Drosophila melanogaster
Source: DroID transcription factor to gene interactions (part 1 of 2)

Targets from modENCODE-24-JAN-11 (5617):
Smox, RAF2, VhaM9.7-b, Rab23, icln, Nup358, Setx, indra, CG8289, CG34140, RpS20, ND-13A, CG1513, CG10674, CG5116, Kaz-m1, Pgi, Fak, CG13003, Pef, ND-75, Snr1, CG30484, aus, so,
wac, CG14563, CG14662, Akap200, CG1785, CG7963, CG15258, Bacc, CG5033, Drsl1, CG14220, TppII, Vps15, Tspo, Sec71, fd96Cb, fs(1)h, CG9117, Nin, arx, Usp15-31, tio, CG10137, Rheb, oc,
Usp8, ND-B14.5B, Dhrs4, Vps20, CG33774, yrt, CG14014, cin, CG15561, Spc25, Phae1, Oli, CG3407, ZnT77C, ND-B17.2, a10, CG42379, CG9286, CG5800, spin, GMF, FBgn0025806, lilli, FBgn0032679, CycT,
Ppt2, CG5191, Piezo, CycB3, Nagk, CG17272, dysf, Ccm3, CG12194, disp, mxt, CCT4, Karybeta3, CG3652, sm, Scamp, tra2, levy, FBgn0261241, rux, fz, CG32452, mRpL42, dar1, gd,
AQP, Inx3, BomT3, CG11537, Camp, nwk, superdeath, CG7271, Lint-1, BNIP3, CG11123, Uba4, CG4627, FBgn0259979, Fcp1, CG9921, dan, Vinc, CG17754, RanBPM, ND-19, CG12012, sax, Cp190, Rack1,
RpS21, CG15120, CG1647, Prp40, CG2767, CG7059, bwa, CG31510, Mi-2, CG15035, E(Pc), sta, Ubc10, Nup153, FoxP, CG42562, Duba, twi, CG14995, Pgam5, CG8188, CG11178, CG9837, Jasper, gdl-ORF39,
yellow-b, vret, ecd, hook, CG34159, HisCl1, TfAP-2, x16, spag, S, CG2182, Secp43, Shrm, RpS14a, c12.1, eIF3e, Vhl, cyp33, Pi4KIIIalpha, Adss, sigmar, capt, mRF1, lost, pch2,
Lpin, fz2, CG31717, CG13689, CG6424, cmet, garz, Not3, Cks85A, bun, Creld, CG31643, aru, CG2921, Alg11, OdsH, por, Ser, Gdap2, dpr2, CG16959, Trc8, CG14502, EloB, Aef1,
MED19, mei-38, CG1662, CG10068, myd, CG6695, Lon, Prp38, JMJD6, DCP1, CG6843, Svip, Nup35, Ref2, Trxr1, CG7130, mub, CG6753, pea, CG8892, Rpt4, Rpn9, Cyt-c1, CG13427, ihog,
DNAlig4, Zmynd8, Smurf, BthD, ClpP, Sec24AB, Tsen2, BtbVII, btsz, CG2604, boca, mRpL36, mtSSB, Atu, GstD5, mod(mdg4), FBgn0000409, CG42307, Pi3K68D, CG4860, Obp99a, ncm, pst, BI-1, CG15019,
Vha16-3, wech, Sgt1, Fur1, CG3097, Not11, Rrp46, Mgat2, Tim10, CG7430, fal, CG34203, Ufc1, Vps52, Prat, CG10011, eIF2Bdelta, CG18749, CG3436, CG6966, spdi, cype, CG3149, ap, CG14478,
Cad74A, CG10383, Hgsnat, FBgn0036125, Frl, tweek, CG1172, CG12769, Xe7, Best1, Alg2, Drat, sob, Edg84A, CG5013, Spx, CG9839, ems, FBgn0028665, NetA, rno, CG18764, EloC, Prosbeta6, betaTub97EF,
Rca1, daw, Npc1a, dmt, Nup154, CG33107, CG7394, mago, Rbcn-3B, Golgin104, dbe, Atac3, CG15213, lic, pyd3, CG13919, Ant2, phol, GlcAT-P, Agpat4, Taz, CG42784, Alp12, CG30389, Pgd,
CG6885, TTLL4A, FBgn0259247, Trm7-32, mtTFB2, CG12320, RpS25, slp1, ro, l(3)76BDm, Diedel, MTPAP, FBgn0037010, shot, CG18273, RpL36, Vha36-1, idc, CG6686, Bx42, pnr, mRpS16, l(3)72Dn, CG15728, spartin,
CG10444, Upf2, pps, Drep2, Rrp45, CG16972, CG12935, eas, CG8833, CG2765, CG2246, CG10654, fry, Mettl4, Mkp3, CG1943, CG9588, CG7966, Vta1, Cap-D2, CG10516, CG33672, CG1792, Nmd3, alpha-Spec,
CG4294, abd-A, Shc, CG8613, Atxn7, eIF3c, Rhau, NPF, CG1835, hts, Rad23, CG12106, CG2116, Crag, rho-7, mTerf3, gammaTub23C, CG32163, eRF1, Nep3, CG13177, CG10859, CG9674, SmD3, nej,
CG42561, FBgn0086901, RpS30, bru3, qkr58E-3, lncRNA:CR32368, Csk, RASSF8, Srp9, Bub3, CG34012, CG5149, Pxt, Acp29AB, Clp, Su(H), fu, Rho1, CG1636, pns, mib2, HP4, glo, rho-4, Graf,
CG17207, didum, Hat1, Ypel, Rgl, drk, TfIIFalpha, FBgn0029128, CG10053, Ctl2, Pdk, CG10254, Plap, CG31441, Rx, ed, CG10347, CG13218, CG13982, CG8281, p, gus, RIOK1, Ank, CG8993,
CG33325, CG15160, Septin4, Opbp, CG14230, Pur-alpha, corolla, Rae1, CG30016, bbx, CG33217, not, poe, CG13751, CG10804, Hecw, CG10214, Rrp1, CG10035, Rpn5, mrt, NC2alpha, FBgn0005592, CG8314, Ldaf1,
CG14915, LBR, Fadd, Ythdf, Aven, CG11836, Pex16, gw, Scox, ebd1, tra, eIF4E6, Rab14, Prosbeta1, MED24, vir, mRpL27, azot, fwd, beag, Dpm3, tok, uif, RN-tre, CG11920,
ast, Dfd, AlaRS-m, Tsp42Ea, CG8132, mRpL18, wrd, CG9902, PsGEF, CG18213, CG2519, CSN1b, Fdx2, CG13609, ATPsyndelta, TFAM, Ttc1, CG10324, Jarid2, Vav, Ric, Act42A, CG4174, CG12177, Acf,
CG13807, CG1273, CG10405, Psi, Usp2, CG5112, Arp2, Kaz, CCKLR-17D3, nht, Coa7, Hacl, FBgn0263131, jigr1, CG13712, dnk, lab, Naa15-16, CG3107, Srp68, FBgn0261882, pnt, Cap-G, grsm, hop,
CBP, tal-AA, egl, cas, nvy, mip40, CG18809, CG42671, FBgn0261606, CG8112, CG12991, Axn, side-V, trh, mTTF, CG5003, bnl, lwr, RpS3A, CG43347, Naxe, Uev1A, CG13917, CG12343, RpL32,
FBgn0033359, CG33463, CG31974, CG14339, CG4360, ZnT63C, E23, Tsp26A, Polr3A, tty, Trs23, Asx, ssp3, firl, Pus10, CG15701, pk, CG43689, fzy, Ccdc114, CG34150, waw, CG12182, RagC-D, PEK,
bves, beta-Spec, Mob2, CG13630, rtv, TrpRS, CG34404, tgo, MESR3, CG18731, gcl, galla-1, CG5938, Art4, neur, Cap-D3, ND-15, CG43693, PPP1R15, Lamtor5, Arl1, Pdss2, mrn, SWIP, CG1806,
exex, danr, CG13326, Bili, Golgin97, RpS17, CG14882, hb, CG7215, Neu2, Ctr1A, Pdk1, Nmdmc, Prosbeta2R2, RpS4, Stam, hzg, eco, CG7840, pb, CG10209, CG4022, CG34054, sle, crp,
CG11085, UGP, CG1307, sfl, CG45263, CG32486, ph-d, Nup107, Sema1a, CG17129, alt, Uba1, APP-BP1, X11L, shn, Apc2, Vrp1, CG30491, Sgf29, CG13380, dve, CG1824, lncRNA:CR30055, CG13334, rb,
CG9044, Mrp5, Adi1, PlexB, CG3038, l(2)k05819, Atat, Adk3, sqd, yps, CG17646, mRpS24, Myc, Sirt1, RpS3, CtsF, CG14646, Fib, CG7102, ATPsynE, CadN, CG13625, tsh, Surf6, RpL11,
Khc-73, SuUR, bero, rdgA, SkpA, Sfxn2, Tango2, exu, CG11710, gol, Gug, CCT2, CG9135, bai, Ip6k, CG15446, lncRNA:CR42862, D2hgdh, Ube4B, CG8042, Rim2, mRpL47, insc, PIG-T, Cat,
CG30289, CG15435, REPTOR-BP, CG6479, CycD, ohgt, Herc4, Pgant7, Wdr92, l(2)09851, mael, Coq2, Cdk1, Gga, Tasp1, l(3)psg2, stc, Rcd4, Dpit47, gukh, CG8128, lmgA, d4, CG4074, FBgn0035416,
Alg9, Prosalpha5, mtm, FBgn0027885, CG18596, Sry-alpha, mRpS17, Pp2A-29B, kek5, SCCRO4, FBgn0011241, Eaf, Smn, CG5281, twin, CG9752, hiw, colt, Tbca, Orp8, ova, Apc, Elp1, MED9, pcs,
Fgop2, CG4000, Fibp, CG5726, CG6429, gish, Cpr60D, fdl, CG11986, Trap1, Arp8, SIDL, CG8915, CG3223, cact, CG13653, TfIIEalpha, CG1847, Lhr, msn, Lrrk, CG6136, olf413, POSH, CG12541,
hyd, HPS1, SppL, elB, CG2021, sty, CG11263, CG8191, mahe, Grip71, fra, ogre, Tbc1d15-17, Isha, Sin1, CG4646, CG2211, Cdc16, CG30380, CG5445, Trmt61, CG32579, Meics, shrb, Rac2,
Psa, CG6689, kipf, Syx6, sau, ex, FBgn0051713, PIG-G, bmm, CG8004, CG33203, eEF2, CG43901, escl, f, lncRNA:CR32027, psq, Cyp28a5, SCAP, Stim, Asap, msps, unc-104, CG32812, metro,
Su(var)2-10, Pkn, Gdap1, CG13398, PIG-K, ssh, CG10428, conv, phyl, Glut4EF, Polr2I, Uvrag, bur, Pgant6, CG6191, FBgn0004009, CG3894, dlg1, smo, CG7376, ush, Ubc2, CG9992, CG33111, hd,
Glo1, CG5916, Nemp, Caper, Prx6b, csw, bab2, Tmem43, Liprin-alpha, RFeSP, osp, CG34417, Ptx1, CG12093, CG31751, CG32483, SecS, I-2, Acbp1, Tnpo-SR, CG33523, E(spl)m4-BFM, Kank, CG30001, Ephrin,
CG32816, Oatp30B, Cpsf100, Spf30, Mpp6, sqz, Smyd3, bora, CG11110, ewg, Pka-R1, Usf, dnc, 5-HT2A, His2Av, DAAM, MED8, Coprox, Nufip, Larp4B, Rcd-1, CG12325, eIF3b, CG32037, CG12056,
CG11357, Ras64B, CG31388, Gr5a, CrebB, uri, CG1840, CG5808, Mkrn1, FBgn0028519, skd, CG9801, flap, pit, Sry-delta, CG4806, bou, CG13560, Grip, vih, sol, CG11555, CG8788, Lkb1, Naa20A,
Tsp3A, CG33928, fh, vsg, CG7785, CG34116, Prp39, Burs, FBgn0035195, CG1116, CG10555, fog, Nf-YC, roq, CG31495, CG5793, AANATL4, CG2201, CG15760, Fcp3C, eEFSec, Doc1, Six4, disco, CG6701,
CG5194, ckn, Orc6, CG12104, Su(P), sim, Fas2, eIF3f2, slpr, crm, Megf8, CG6180, TBC1d7, Cht11, Etfb, Aladin, mgl, pasi1, CG17271, Cadps, PolE2, hdm, drpr, rin, CG8306,
slmo, Kcmf1, TAF1B, CG7550, ATPsynbeta, CG14194, Dlg5, CG3253, CG7453, GstD11, polo, CG42306, Msp300, mam, CG14074, CG5989, Cdk9, CLIP-190, CG42268, Orct2, fwe, Ube3a, Ak2, RasGAP1, CG7789,
Ptp10D, btn, lva, Rab3GAP1, Scsalpha2, Dis3l2, betaGlu, RpL17, Klp31E, CG7974, cuff, CG14252, ergic53, mbf1, CG6610, CG18540, stv, CG12929, Mnat9, CG13895, thoc6, CG5114, Rnb, CG31064, homer,
Cep135, Sox14, emei, nerfin-1, CG5002, CG5290, Ero1L, CG17598, CG11034, AIMP1, hng2, Syx7, CG32182, CG14968, Uch-L5, FBgn0259705, fd102C, CG12084, RpS14b, CG4440, Cep164, eRF3, CG12985, PNUTS, Snap29,
B4, rept, pho, CG31301, Buffy, Pmvk, RpS6, Ptpmeg2, CG42238, Stacl, SMSr, GlnRS, RpL41, dco, CG32161, msb1l, Vti1a, Sumo, Rubicon, dx, TORIP, FucTB, CG7950, Sec20, Phs,
c11.1, Rpn2, Acer, UQCR-C1, CG32409, Jon65Ai, DIP-epsilon, mgr, mRpL46, Ziz, Ent2, CG14696, Trx2, CG12301, Wnt4, ena, CG5359, sloth1, Dhod, Paf-AHalpha, Srx, CG15747, ric8a, CG12236, key,
CG13949, CG5910, tefu, Membrin, Arl6IP1, Vha100-1, sick, CG7183, Caf1-180, CG2852, nmdyn-D7, RpL13A, FBgn0037636, hry, CG9577, TTLL4B, CG33995, Pfdn2, Dbx, Git, srw, Ubqn, beat-Ia, EndoU, tna,
CoRest, raskol, SmD2, Vsx2, CG12134, CG11382, FBgn0267727, asRNA:CR42254, CG2540, CG3651, CASK, Kap-alpha1, CG42336, sano, 140up, Atet, kri, wda, subdued, Dll, CG17660, Thor, IscU, Atg1, CG8944,
Parg, Srrm1, trx, CG34308, SREBP, Nasp, btd, Socs44A, CG14767, CG8617, l(2)37Bb, Nf-YB, Fas3, sas, Pdxk, Spred, Nipsnap, AP-1mu, CG32772, par-6, dac, Pc, Saf-B, lolal, Dpck,
AGO1, mRpL35, CG8300, RpS8, Rpt6, Ir68a, eIF3g1, nemy, Cdc5, Sbds, CG10479, noc, CG11449, Rok, nesd, Hou, Dbp45A, Sf3b6, Bmcp, Wee1, CG5828, RpS16, brk, veil, Ekar,
Rph, PIG-U, Idh3g, CG15706, Pomp, FBgn0029082, CG11970, CG5819, wun2, gammaCOP, CG13124, dimm, Stat92E, CG1677, CG9003, Nuak, CG32095, CG9961, NdufA3, Peritrophin-A, FBgn0034133, pcx, smg, NANS, CG7322,
Rlb1, CG13667, CG2663, Oseg1, CG3777, CG13501, Swt1, Pepck1, Dis3, CG14042, Psf3, krz, slim, rogdi, CG32650, sn, CG3224, Kdm2, HisRS, CG10979, CG7239, Miga, CG34117, bocks, Zip48C,
CG8531, Skp2, ScsbetaG, Mef2, CG2887, vari, FBgn0010575, CG14817, CG7943, Past1, Pof, CG12698, pum, Gnptab, SelR, y, ND-B8, brat, rod, CG18011, CG16721, CG11980, modSP, eIF5B, sni,
shg, sno, CG1542, pigs, Uch, l(2)34Fd, CG2310, CG5928, Socs16D, Mvk, CG32447, kuk, mal, lbl, IFT57, Der-1, raptor, Cals, Patsas, CG9346, RanBP3, mdy, bonsai, endos, CG34224,
CG15725, COX7B, Rbsn-5, pyx, CG33170, CG5708, Cka, Sce, Gtpx, Snap24, GM130, Nab2, E2f2, CG12259, CG16820, Myt1, ND-51, CG8149, ND-24, CG18661, Sin3A, CG8206, bowl, p23, sima,
Vml, CG44838, Ilp6, Ars2, CG9667, CG4041, COX5B, fy, CG34433, LysB, CG7222, Cwc25, rumi, CG32280, Spps, Hap40, Synj, CG1523, mRpL40, CG5554, La, PGAP3, HDAC1, FBgn0034496, CG1074,
CG10731, l(1)G0469, Elba1, rut, FBgn0000054, Nepl3, tos, CG8908, Abp1, CG12581, CG42488, Rpn8, CG8671, hig, CG30291, CG32473, Prim1, Atac1, Dad, Arts, tou, Ack, mus81, CG5961, Lar,
Gp93, CG13364, Nnp-1, RpL10Ab, numb, Oatp33Ea, bug, Rif1, Prim2, NELF-B, GstT4, svp, Pak3, wake, Taf8, Arp3, GABPI, Tgi, Naus, Sf3b3, mRpS21, Nca, CG3632, CG14352, CG11777,
Galk, mRpS31, dnt, Art2, mRpS18B, CG42568, CG4743, EMC2A, CG31516, e(y)3, Cubn2, AspRS, Tip60, Mad, CG42554, Nsf2, CG14860, CG30105, S6KL, Gclc, CG9636, CG16985, CG8858, RluA-1, Hil,
CG6023, Mat1, Osi8, Nepl12, lap, CG4004, MED26, CG7484, CG18048, mthl14, Sec10, yem, Ddrgk1, aurB, CG42272, CG30183, CG11696, CG30172, Sec61beta, CG7182, SP555, CDK2AP1, Tpt, schlank, CG34250,
Src42A, Rfx, CG9084, Dap160, CG4287, CG8360, Clamp, CG42553, CG6712, CG5902, dpr20, prd, CG31917, RpS9, dpp, NK7.1, mEFTs, CG3817, CG7255, Eaf6, tex, Rpn12, ifc, CG7565, CG3448,
RpS26, CG30195, CG10904, Ufl1, Atg8a, Sgt, l(1)10Bb, CG10055, CG7841, Gyf, CG6426, daed, Alh, Mettl3, Sema2b, Ama, Ltn1, Rab8, RhoGAP54D, beta4GalNAcTB, CG17002, Tm1, CenG1A, CG1024, defl,
CG14212, Gas41, Sp1, Hem, Pus1, Naprt, Bet5, Non1, S6k, Atpalpha, Taf4, FBgn0019948, CG14036, Sf3a2, toe, CG2691, CG3226, CG5346, Lac, Med, Prx3, tld, hydra, Rab39, CG6650,
CG13531, FBgn0262735, PGAP1, apt, Nrg, Rab5, CG17221, slou, CG13148, tum, Vps33B, PrBP, Roc2, CG3558, Gba1b, eIF3k, CstF64, Fkbp59, CG34290, CycA, Iswi, grnd, NtR, eIF2Balpha, Trpml,
Galphao, Fatp1, Mtl, Sam-S, eIF1, Mocs2B, RpS5b, baz, dgt6, CG42748, Rilpl, Ote, cg, CG10874, MESR6, Pde11, Hmu, CG3918, Mfe2, Zip99C, Cyp1, nuf, okr, CG9932, CG10283,
eve, spg, Usp20-33, Pcyt1, Ost48, zen, mRpL16, CG6066, CG4611, Cirl, elav, CG11699, CG33465, Cdc6, ctp, Reps, IntS2, Amun, CG8389, Hira, Las, ThrRS, CG43867, toc, mRpL21,
Desat1, CG17249, mor, CG30287, LeuRS-m, CG30432, CG13623, RpL14, CG31275, SC35, Top3beta, HmgZ, CG4497, Hrb98DE, Grip128, CG4230, CG8155, CG42676, Topors, CG33791, GstE13, CG10646, CG2909, SCOT, deltaCOP,
CG12321, cana, CHES-1-like, janA, Bap170, Strump, Pex10, Lrch, crol, Sting, qsm, CR31292, Pino, Dlc90F, CG10222, CG11018, CG5731, brun, mura, Droj2, Pten, CG30095, Uba3, CG30403, kmr,
Vps13D, Ptpa, Cdk12, Chsy, CG13287, DCTN3-p24, DPCoAC, sti, ghi, Arl5, Arpc1, CG32066, CG13894, CG33506, CG14907, CG12713, Pgm2a, CaBP1, Spec2, CG6813, P32, ari-1, CG42353, Dhc62B, Mfap1,
Irc, CG12730, CG11050, SF1, CG15528, eIF5, caly, Hsepi, Rat1, ey, Gp210, Ho, Ctl1, Tak1, scramb1, CG8814, Fim, SmD1, Rga, Mat89Ba, CG9331, Cib2, Pez, bsd, CG14427,
lili, emb, put, H15, nanos, Dek, Su(dx), Nle, Stip1, ORMDL, CG31955, FucTA, KrT95D, Lamtor4, CG15742, dgo, hbn, Sec16, Nup37, Cenp-C, CG16812, Baldspot, spn-B, Noc1, MED6,
CG8032, Prosbeta5, CG12818, Ripalpha, fs(1)N, Ing3, MagR, Rrp5, eIF2Bepsilon, tin, pdm2, Top1, sbr, Hsf, Spn55B, chrb, Rab7, PTP-ER, Ibf1, ND-18, BTBD9, CG8272, RnrS, Tsp2A, Aptx,
CG5721, PIG-F, HLH3B, CG2747, Paris, Brr2, CG9304, CG5815, CG18549, IKKbeta, FBgn0259234, ras, Gbs-70E, Chrac-14, Nup54, bcn92, Nf1, Lipt2, ind, Cdep, r-l, Mabi, Drsl3, RpS13, tai,
CG4080, CenB1A, CG13252, CG34021, kay, FBgn0037645, CG10914, ave, Nup214, RhoGAP68F, Arf1, CG9578, Ance, CG3534, Ptpmeg, Fpps, CG2712, Sod2, CG33704, dpa, CG2972, Tom70, CG4049, eIF4E1, FBgn0013984,
amn, Con, Tnks, l(2)05714, Ulp1, Rsbp15, CheA56a, SIFaR, simj, CheA29a, MnM, Nak, Cog4, Smyd5, Arl8, shv, brwl, Magi, Galphai, CG30423, CG8461, Pex13, CG1910, CG42340, CG31886,
RpLP0, Gprk2, CG1789, Aldh-III, L2HGDH, Hr83, Z600, gpp, Edc3, ago, DIP1, Nop60B, CG14111, CG1492, anchor, CG14434, beta-Man, Zip89B, eIF3i, CG10973, Ets97D, CG8034, repo, Rad60, Hrs,
alien, senju, CG10492, mnd, CG14621, Cyp6a22, klg, Pvf3, HUWE1, Alg14, SdhAL, rst, FBgn0030294, HERC2, Aps, Vps11, Ctr9, D, sro, APC4, CalpB, CG17625, rho, CSN6, CG14805,
Dph3, CG14400, lncRNA:CR34044, His3.3A, Su(var)205, kdn, FBgn0000556, Xrcc2, FBgn0029899, Nup188, velo, CG34149, CG13742, NAT1, Cnb, GalT1, CG2790, Drice, mRpL4, Rtnl1, CRMP, Ppcdc, Golgin245, Arpc2, Slu7,
scrib, rpk, CG14610, CG11170, CG12395, pan, HINT1, LanB1, FBgn0261613, san, tsu, Mnt, FBgn0265434, CG18766, CAH7, mib1, CG12863, CG31922, KLHL18, mask, Tmhs, Pp1alpha-96A, Hmr, bic, EMC4,
scrt, Scgalpha, skl, CG34348, IntS6, CG9147, smid, Samuel, CG34164, Spn, CG10802, CG12299, CG5823, RpL21, gogo, LysRS, grp, lds, NKAIN, RpL37-1, vvl, FeCH, Mybbp1A, PolE1, mRpL53,
RpL8, Tom, CG14182, CG42239, CG42372, Irbp, CG17068, Dys, RpL37A, orb, RpS2, CG7879, msk, Cyt-b5, Elal, Hsp70Bbb, eIF4A, drm, CG4678, Suv3, Iru, RapGAP1, Cog1, CG12241, Deaf1,
CG31111, Tmep, CG13506, kermit, REG, da, CG32533, Dph2, Spn43Aa, Pif1, nxf2, ppan, RnpS1, CG13295, Bet3, CG10949, Cpes, Glos, eIF4G2, Cdc14, Arl4, CG16903, pcm, Set8, Try29F,
CG43163, Ns3, Dhdds, SMC1, Cox17, Taf10, CG17065, Ac3, CG43658, Syx18, Srp14, gdl, edl, Amph, cnir, Rab6, Spt5, CG11975, PSMG1, Picot, pros, dmrt99B, Apl, porin, fbl,
RabX1, Bre1, lark, CG10694, stas, stau, MRG15, Rpn11, CG2004, CG12849, wcy, CG6659, vig2, Met, Dus3, CG14694, pll, Ufd1, pic, soti, CG34163, Fbxl7, CG17078, ND-B15, Cfp1,
CCT5, vri, nero, CG9300, asrij, unc-4, jvl, CG7556, Grp170, HSPC300, Pits, bib, su(Hw), CG31612, Galphas, Ogg1, CG14005, papi, ERp60, Ptip, lobo, eIF4H1, msl-3, CG12384, CG4291,
CG13716, CG2124, Sas-6, CG4186, Taf2, CG5262, CG8520, CG32638, mino, Ino80, Ddx1, CG9853, CG4239, Pldn, ND-B18, odd, pasi2, CG12010, CG11076, Cul4, CG11069, Rab11, Mkp, MAGE, Pym,
CG33116, RpS28a, Pect, Ptp61F, CG7246, Alg1, qtc, Lnpk, CG7379, CG6230, scat, CG3216, CG7483, CycG, FBgn0259700, mu2, CG17233, aay, wun, IFT52, CG7218, rudhira, wnd, Psc, CG9919,
ms(3)K81, Prx5, GramD1B, CG9630, CG11109, CG11999, nopo, CG12155, Crk, trbl, nod, Pepck2, Dbct, Mhcl, mld, luna, mRpS22, CG17717, Zwilch, Dyb, CG1440, CG10466, Mrm2, scyl, CG3857,
Rab30, cni, l(2)dtl, wgn, CG33155, CG44774, CG5555, CG16986, puc, asf1, CG8031, CG9915, scaf6, FBgn0259704, ari-2, Cf2, CG30161, egh, Pex3, mRpL48, stwl, FBgn0262511, RpL28, CG8119, chico,
CG15536, CG9030, Su(var)2-HP2, CG10366, Traf4, Nhe2, BEAF-32, Pop1, CG18170, Cerk, CG4282, Fer2LCH, dpr7, CG31141, Dref, tej, Sec22, CG42380, Atg9, Rsf1, Cbl, Dpm2, Ank2, CG18659, Ufd4,
FBgn0259196, CG14104, CG30015, yki, CG10343, SF2, mas, aPKC, Pbp95, Ahcy, jp, Psf2, CdGAPr, msd5, Gasp, Cdc45, CG8135, ArfGAP3, upSET, Tom7, CG7920, CG5180, Hs2st, CG3529, CG13001,
CG15484, Cpsf73, CG4984, CD98hc, Mbs, Rab21, Atg17, UQCR-6.4, gammaSnap1, Tsf2, PDZ-GEF, Gp150, Nup58, qless, CG4766, Ptp4E, SamDC, Polr2A, lncRNA:CR9162, CG42371, gt, Tctp, goe, CG12896, lig,
Coop, eff, Pdp1, Mrgn1, CG2652, mthl8, arm, fj, Dgkepsilon, Use1, lok, Reg-2, ClC-c, Noa36, Def, Mob3, alpha4GT1, salm, Sans, CG6051, Hers, CG31606, ptc, CG32176, RpS15Aa,
vn, Syt14, FBgn0261593, Boh2, dmpd, CaMKI, CG13893, B52, CG10098, Gbeta13F, spas, CG9427, Obp28a, CIAPIN1, PolA1, Arpc5, Papst2, CG17834, Taf9, dos, Marf, Hsp110, Msh6, Cph, CycB,
Cdc37, nmo, Corp, CG7006, CG33096, Sec23, gek, CG15237, Mcm10, mRpL37, RhoGAP16F, und, Ssl2, melt, CG32313, Ntf-2, Drsl6, Hrb87F, His4r, CG17746, CG11241, prod, Pnn, bisc, TBPH,
robo2, Dgp-1, CG31224, CG11693, Rab2, CG18004, RpS5a, term, Hsp83, Vps13, jing, EndoGI, CG9231, Cyp4g1, CG11596, CG42342, B-H1, CG12744, Tim17b2, CG9795, rdog, Rm62, Epg5, gem, Pmi,
RpL4, sr, CG6961, Klp98A, CG3045, CG18528, Pbp49, CG31460, Snoo, Sf3a1, Syx8, Srp54k, CG15452, zfh1, CG30020, mRpS14, Hsp70Ab, yellow-e3, MED25, Tmem18, eIF3h, Tdg, CG34214, trc, FBgn0036615,
E(spl)malpha-BFM, byn, Rbp9, CG7791, FBgn0005630, Pink1, mus301, Gld2, Sec8, zfh2, Ocrl, Dus2, RpL7, CG6891, retn, PAN2, Mtpalpha, babos, Sfxn1-3, CR14033, CG8003, PRL-1, dap, sll, CG13784,
S6kII, l(3)mbt, Kat60, MTA1-like, eIF2Bbeta, HIPP1, CG12054, Ntf-2r, croc, CG7600, Grx5, CG31195, SdhB, CG17658, NSD, Mppe, CG14683, kek4, rush, Dph4, Hph, snRNP-U1-C, CG1529, brv3, Rbp1,
CG8635, CG34136, l(1)G0020, tal-2A, Pkc98E, Eip75B, HDAC6, CG5611, mRpL3, Wdr82, mthl7, CtBP, TfIIEbeta, Hmgcl, CG6470, eIF2beta, CG6665, CG14232, Prosalpha4, twz, PolE4, RpS19b, Ref1, Mpc1, Ciao1,
rdx, PolD1, RpS7, CG14210, AdipoR, TRAM, CG12121, mRpL14, FBgn0038639, cm, CG11436, l(2)k09022, flfl, FBgn0019886, CG7824, Septin1, CG9067, CG14451, PIG-N, Mtpbeta, SCCRO3, CG10321, Brd, CG12016, FBgn0041203,
FBgn0036660, pyr, Elp2, Rab27, alpha-Man-Ia, Not10, RhoGEF64C, BckdhA, CG7728, Rbf, ppk29, Evi5, CG42699, Hrd3, FBgn0262742, Srp19, GlyRS, Bsg, CG33695, trbd, dikar, CG13465, PVRAP, lectin-22C, FBgn0015324,
ArgRS, Slh, Dp, eIF3j, CG3281, FBgn0032361, Brca2, CG32982, Atg13, SMC2, Ykt6, muskelin, Taf11, CG13599, scramb2, CG8010, trem, TBC1D5, drl, Hr39, wmd, CG15012, Taf13, CG15209, retm,
CG9114, gzl, stet, Ufsp2, CG34195, EMRE, Ice1, CG10177, Fnta, sstn, CG13605, Dysb, Awh, slp2, RpL9, Gorab, Fer1HCH, CG4502, Mapmodulin, Brd8, CG30392, CG12290, RpLP2, CG33631, eEF1beta,
Ir60b, stmA, CG10465, robl, comt, CG6664, dsx, GCS2alpha, Plc21C, yata, ASPP, CG12909, cyst, PolI, GckIII, Rint1, sturkopf, FBgn0015541, hang, Nubp2, CG10435, unc, Pat1, Phyhd1, CG14130,
stg, lqf, mRpL2, nac, CG6299, Mst36Fa, Tim8, ScpX, Nup93-1, CG9875, CG12025, alpha-Man-IIb, PAN3, CG42588, Rpp21, CG18324, CG11504, RpL39, Or88a, CG8298, Gmer, CG31800, Kdm5, CG15382, vnd,
CSN4, MFS16, Klp3A, U4-U6-60K, Nlp, CRIF, MEP-1, gfzf, zld, wb, robls54B, Cmtr1, RhoGEF4, slv, enok, Lint-O, hay, Indy, dpr19, Hus1-like, Sema2a, HtrA2, CG9328, CG42375, Map205,
FBgn0260441, SrpRbeta, CG3609, HPS4, NdufV3, CG4681, Mks1, CG33722, ReepA, Lim1, Rab18, Polr2B, Acn, Sap-r, ZnT41F, CG16813, Rip11, ash1, run, CG5104, CG32243, RpL34b, Vap33, Dark, CG7656,
Ran, Pde8, Blimp-1, Dcp-1, Ns2, Txl, CG17734, Leash, CG9705, Prosalpha3, CG5273, Dop2R, PlexA, pim, TfIIA-S, osa, CG2865, spn-D, RpS18, kel, CG9436, ham, CG7227, l(3)04053, CG11597,
CG32532, nAChRbeta3, Syngr, Rpn3, wapl, Prp16, RpL38, Remo, zen2, Sas-4, drongo, grh, BCL7-like, ClpX, CG9586, CkIIbeta, Madm, MICU3, CG3744, CG14506, CG30108, Vps8, CG42615, how, hyx,
TM9SF2, CG4452, ovo, Nopp140, CG11857, Tbp, Mical, eIF2D, CG5854, FBgn0003887, PAPLA1, ND-ACP, CG17985, Muted, CG31998, Dad1, Cyp40, CG8195, BBS1, nbs, osi, Sem1, anne, MsrA, PH4alphaEFB,
sc, Als2, sktl, ball, MED30, CG5355, vnc, CG13887, CG7332, Flo1, hth, spn-A, pita, GXIVsPLA2, Det, CG8441, CG9171, Ugt36A1, vls, dbo, sgg, Su(z)2, EloA, ICA69, CG11655,
Mrp4, COX7AL2, CG9257, ebd2, CG3358, CG3788, Flo2, CG42394, Gen, CG4210, CG9776, CG6435, lama, CG15169, Vha14-1, CG10602, Dora, RhoGEF3, Hacd1, CG14440, Polr2F, MCTS1, Idi, CR33797, Afg3l2,
FBgn0014002, nito, sip2, Usp12-46, pnut, l(2)37Cb, mRpL55, CREG, pie, Fem-1, emc, CG3847, sqh, sesB, Rabex-5, Chchd2, CG8664, Bug22, Cpr, GstE12, CG15743, Rpp25, CG14442, RpS27, stck

Transcription factor: D (Dichaete)
